A compound

## Properties
  Formula: C12H19NO2
  Exact mass: 209.1416
  Mol weight: 209.28

## Classification
  Narcotics and psychotropics in Japan [br08308.html] > Narcotics by Cabinet Order Article 1 (163 substances)

Name of this compound: 2,5-Dimethoxy-4-methylamphetamine
KEGG compound C22736
Also called: 2,5-Dimethoxy-4,alpha-dimethylphenethylamin; DOM

## Cross-references
  CAS: 15588-95-1
  PubChem: 497620091
